4-coumaroyl-CoA:malonyl-CoA 4-coumaryltransferase (bisdemethoxycurcumin-forming)
KEGG reaction R10233

## Equation
2 p-Coumaroyl-CoA + Malonyl-CoA + H2O <=> 3 CoA + Bisdemethoxycurcumin + 2 CO2

## Compounds
H2O (C00001, H2O)
CoA (C00010, C21H36N7O16P3S)
CO2 (C00011, CO2)
Malonyl-CoA (C00083, C24H38N7O19P3S)
p-Coumaroyl-CoA (C00223, C30H42N7O18P3S)
Bisdemethoxycurcumin (C17743, C19H16O4)

## Substrate-product pairs
CoA / Malonyl-CoA (RC00004)
CoA / p-Coumaroyl-CoA (RC00004)

## Pathways
Stilbenoid, diarylheptanoid and gingerol biosynthesis (map00945)
Biosynthesis of secondary metabolites (map01110)

## Enzymes
bisdemethoxycurcumin synthase (EC 2.3.1.211)

## Orthologs
bisdemethoxycurcumin synthase (CUS, K17212)

## Comment
two-step reaction (see R08805+R08807)

## Cross-references
RHEA: 34806
